# Acetyl-CoA acyltransferase (3-ketoacyl-CoA thiolase, mitochondrial, ACAA2, UniProt P42765)

Organism: Homo sapiens
EC: 2.3.1.16
Copies in the complex: 4

## Function
Abolishes BNIP3-mediated apoptosis and mitochondrial damage.

## Reactions catalysed
Acetyl-CoA + Butyryl-CoA => 3-Oxohexanoyl-CoA + Coenzyme A
Acetyl-CoA + Hexanoyl-CoA <=> 3-Oxooctanoyl-CoA + Coenzyme A
Octanoyl-CoA + Acetyl-CoA <=> 3-Oxodecanoyl-CoA + Coenzyme A
Decanoyl-CoA + Acetyl-CoA => 3-Oxododecanoyl-CoA + Coenzyme A
Lauroyl-CoA + Acetyl-CoA => 3-Oxotetradecanoyl-CoA + Coenzyme A
Tetradecanoyl-CoA  + Acetyl-CoA <=> 3-Oxohexadecanoyl-CoA + Coenzyme A